Candidate Homo sapiens genes, from OCR of the figure and alias matching: ATG101, ULK1, ATG14, ATG3, ATG7, BNIP3

Caption: A schematic overview of autophagy machinery and its regulation by sphingolipids. A Autophagy induction and nucleation of phagophore membranes (pre-autophagosomal structures): in nutrient rich conditions (insulin, growth factors and amino acids), the mTORC1 kinase associates with the ULK1 complex to inhibit the initiation of autophagy. However, under growth factor deprivation or nutrient starvation, energy sensor AMPK activates the ULK1 complex by directly phosphorylating ULK1 and by suppression of mTORC1 activity through phosphorylation, and initiates vesicle nucleation. Phosphorylated and active ULK1 also promotes phosphorylation of Atg13 and FIP200, and dissociates from mTORC1. PI3K-III and VPS34 together with ATG14, AMBRA1, VPS15, and Beclin-1 form a protein complex (PI3K-III complex) and initiates phagophore formation. Autophagosome formation and maturation: Two ubiquitin-like proteins, Atg12 and LC3, are involved in double-membrane vesicle (autophagosome) formation, elongation, and closure. Atg12 is conjugated with Atg5 by Atg7 and Atg10, which then form a complex with Atg16. This complex works with Atg7 and Atg3 to conjugate LC3-I with the polar head of phosphatidylethanolamine (PE) to produce LC3-II, which is specifically located on autophagosome structures. Autophagosomes are sequentially fused with lysosomes to form autolysosomes. In the autolysosome, the autophagosomal cargoes are digested by lysosomal hydrolases and the contents are released for metabolic recycling. B Sphingolipids have direct effects on different stages of the autophagy pathway. At the initial step, ceramide may stimulate autophagy via PI3K-1/Akt activation which suppresses the inhibitory effects of mTORC1 on autophagy. Acid sphingomyelinase-derived ceramide also increases autophagy via reducing mTORC1 activity during amino acid deprivation in a PP2A-dependent manner. C2-ceramide-induced decrease of mitochondrial membrane potential upregulates BNIP3 expression which ultimately leads to induction of autophagy through dissociation of Beclin-1 from Bcl-2, Bcl-xL, and Mcl-1 in a competitive manner. Similarly, ceramide-mediated activation of JNK disrupts the inhibitory Beclin-1:Bcl-2 complex through direct phosphorylation of Bcl-2. Furthermore, ceramide-mediated activation of transcription factor c-Jun may increase autophagy activation via upregulation of Beclin-1 and LC3 expression. Ceramide may also activate calpain which subsequently cleaves Atg5 to generate a protein fragment that leads to suppression of autophagy and apoptosis induction. Mitochondrial ceramide has been shown to mediate mitophagy through the direct interaction between ceramide and LC3-II
Paper: Sphingolipids as cell fate regulators in lung development and disease. Joyce Lee, et al. Apoptosis. 2015;20(5):740-757. PMC4376961, F3
Pathway figure: Schematic overview of autophagy machinery and its regulation by sphingolipids
